L-carnitine degradation II (MetaCyc pathway; reactions matched in BKMS-react)

1. L-carnitine + NADPH + H+ + O2 = (3R)-3-hydroxy-4-oxobutanoate + trimethylamine + NADP+ + H2O
   enzyme: carnitine monooxygenase (EC 1.14.13.239) [Escherichia coli K-12 yeaW, yeaX]
   note: natural substrates
   ids: MetaCyc RXN-5921; BRENDA BR52273
2. L-carnitine + NADH + H+ + O2 = (3R)-3-hydroxy-4-oxobutanoate + trimethylamine + NAD+ + H2O
   enzyme: carnitine monooxygenase (EC 1.14.13.239) [Escherichia coli K-12 yeaW, yeaX]
   note: natural substrates
   ids: MetaCyc RXN-5921_WOP; BRENDA BR52273_WOP
3. L-malic semialdehyde + NADP+ + H2O = (S)-malate + NADPH + H+
   enzyme: aldehyde dehydrogenase (NADP+) (EC 1.2.1.4) [Saccharomyces cerevisiae S288C ALD5, ALD6; Escherichia coli K-12 aldB]
   note: natural substrates
   ids: MetaCyc RXN-6002
4. (S)-malate + NAD+ = pyruvate + CO2 + NADH + H+
   enzyme: malate dehydrogenase (oxaloacetate-decarboxylating) (EC 1.1.1.38) [Homo sapiens ME2; Mus musculus Me2; Saccharomyces cerevisiae S288C MAE1; Escherichia coli K-12 maeA; Bacillus subtilis subsp. subtilis str. 168 mleA, maeA, malS]; malate dehydrogenase (decarboxylating) (EC 1.1.1.39) [Arabidopsis thaliana NAD-ME1, NAD-ME2]; malate dehydrogenase (oxaloacetate-decarboxylating) (NADP+) (EC 1.1.1.40) [Homo sapiens ME3, ME1; Mus musculus Me3, Me1; Escherichia coli K-12 maeB; Arabidopsis thaliana NADP-ME1, NADP-ME2, NADP-ME3, NADP-ME4; Bacillus subtilis subsp. subtilis str. 168 ytsJ]; 3-isopropylmalate dehydrogenase (EC 1.1.1.85) [Saccharomyces cerevisiae S288C LEU2; Escherichia coli K-12 leuB; Arabidopsis thaliana IMDH1, IMDH2, IMDH3; Bacillus subtilis subsp. subtilis str. 168 leuB]; meso-tartrate dehydrogenase (EC 1.3.1.7)
   note: natural substrates
   ids: KEGG R00214; MetaCyc 1.1.1.39-RXN,RXN-19748; SABIO-RK 141; BRENDA BR29301,BS188113
Gene names in square brackets are Swiss-Prot proteins with that EC number.